SIK2 (salt-inducible kinase 2)
Signalling relations curated in SPIKE. Organism: Homo sapiens.

- Interacts with: PPP2R1B (Y2H) [PMID 17145710]; VCP (Y2H) [PMID 17145710]; PPP2R2A (Y2H) [PMID 17145710]; PPP2CA (Y2H) [PMID 17145710]